Reaction class: S0-S2a:*-C8y:C8y-C8y
KEGG reaction class RC02198 (atom-type changes at the reaction centre, the different atoms and the matched atoms)

## Substrate-product pairs
* 6-Mercaptopurine / Azathioprine

## Reactions
* Azathioprine <=> 6-Mercaptopurine + 1-Methyl-4-nitroimidazole (R08234)

## Pathways
* Drug metabolism - other enzymes (rn00983)
